protein-alpha-D-glucosyl-1,2-beta-D-galactosyl-L-hydroxylysine glucohydrolase
KEGG reaction R04503

Equation
Protein alpha-D-glucosyl-1,2-beta-D-galactosyl-L-hydroxylysine + H2O <=> D-Glucose + Protein beta-D-galactosyl-L-hydroxylysine

Compounds
* H2O (C00001, H2O)
* D-Glucose (C00031, C6H12O6)
* Protein beta-D-galactosyl-L-hydroxylysine (C04542, C13H23N3O8R2)
* Protein alpha-D-glucosyl-1,2-beta-D-galactosyl-L-hydroxylysine (C04817, C19H33N3O13R2)

Substrate-product pairs
* D-Glucose / Protein alpha-D-glucosyl-1,2-beta-D-galactosyl-L-hydroxylysine (RC00049)

Enzymes
* protein-glucosylgalactosylhydroxylysine glucosidase (EC 3.2.1.107)

Cross-references
* RHEA: 11071
